Organism: Escherichia coli

Sub-pathway: D-glyceraldehyde 3-phosphate and glycerone phosphate from D-tagatose 6-phosphate
Step 2 of 2: D-tagatose-1,6-bisphosphate aldolase subunit GatY, gene gatY, UniProt P0C8J7, EC 4.1.2.40
  D-tagatofuranose 1,6-bisphosphate = D-glyceraldehyde 3-phosphate + dihydroxyacetone phosphate [RHEA:22948]
  Cofactors: Zn(2+)
Step 2 of 2: D-tagatose-1,6-bisphosphate aldolase subunit GatZ, gene gatZ, UniProt P0C8J9
  Function: Component of the tagatose-1,6-bisphosphate aldolase GatYZ that is required for full activity and stability of the Y subunit. Could have a chaperone-like function for the proper and stable folding of GatY. When expressed alone, GatZ does not show any aldolase activity. Is involved in the catabolism of galactitol.
Step 2 of 2: D-tagatose-1,6-bisphosphate aldolase subunit KbaY, gene kbaY, UniProt Q9KIP8, EC 4.1.2.40
  D-tagatofuranose 1,6-bisphosphate = D-glyceraldehyde 3-phosphate + dihydroxyacetone phosphate [RHEA:22948]
  Cofactors: Zn(2+)
Step 2 of 2: D-tagatose-1,6-bisphosphate aldolase subunit KbaZ, gene kbaZ, UniProt P0C8K1
  Function: Component of the tagatose-1,6-bisphosphate aldolase KbaYZ that is required for full activity and stability of the Y subunit. Could have a chaperone-like function for the proper and stable folding of KbaY. When expressed alone, KbaZ does not show any aldolase activity. Is involved in the catabolism of N-acetylgalactosamine and D-galactosamine.

Pathway: D-tagatose 6-phosphate degradation (carbohydrate metabolism) in Escherichia coli.
